# flavonoid,[reduced NADPH---hemoprotein reductase]:oxygen oxidoreductase (3'-hydroxylating)
KEGG reaction R03615

Equation:
Flavonoid + [Reduced NADPH---hemoprotein reductase] + Oxygen <=> 3'-Hydroxyflavonoid + [Oxidized NADPH---hemoprotein reductase] + H2O

Compounds:
  H2O (C00001, H2O)
  Oxygen (C00007, O2)
  Flavonoid (C01579)
  3'-Hydroxyflavonoid (C02790)
  [Reduced NADPH---hemoprotein reductase] (C03024)
  [Oxidized NADPH---hemoprotein reductase] (C03161)

Enzymes:
  flavonoid 3'-monooxygenase (EC 1.14.14.82)

Cross-references:
  RHEA: 16340
